CMR1 (SGD:S000002315)
GO-CAM causal activity model. Organism: Saccharomyces cerevisiae S288C.

Annotated activities:
- CMR1 has DNA binding [direct assay: PMID 22367945]
- CMR1 acts in regulation of DNA damage checkpoint [mutant phenotype: PMID 25817432]
Other statements:
- CMR1 (located in chromatin) [direct assay: PMID 22367945]
- CMR1 (located in cytoplasm) [high throughput direct assay: PMID 14562095]
- CMR1 (located in nuclear periphery (existence overlaps DNA damage response)) [direct assay: PMID 25817432]
- CMR1 (located in nucleus) [high throughput direct assay: PMID 14562095]